Caption: The extrinsic or cellular injury pathway is mediated by the binding of F.VIIa to tissue factor (TF) and the TF:F.VIIa complex in turn activates both F.X and F.IX. In the intrinsic or contact system, coagulation is initiated through high-molecular-weight kininogen (HMWK), prekallikrein (PK), and F.XII activation, which in turn activates F.XI, which then activates F.IX. F.VIIIa functions as a cofactor and significantly accelerates activation of F.X to F.Xa by F.IXa. Once activated, F.Xa participates in the prothrombinase complex (F.Xa:F.Va), which, in the presence of calcium (Ca2+) and phospholipids (PL), converts prothrombin (F.II) to thrombin. The latter, in turn, cleaves fibrinogen to soluble fibrin monomers that are cross linked by F.XIIIa to form a hemostatic plug or clot. Deficiency of F.VIII (hemophilia A) or F.IX (hemophilia B) results in impaired activation of F.X and downstream activation of thrombin and fibrin formation. Black arrow = conversion or activation of factor or cofactor function; red arrows = action of inhibitors; purple arrows = various functions of thrombin. TFPI, tissue factor pathway inhibitor.
Paper: Protein Replacement Therapy and Gene Transfer in Canine Models of Hemophilia A, Hemophilia B, von Willebrand Disease, and Factor VII Deficiency. Timothy C. Nichols, et al. ILAR J. ;50(2):144-167. PMC3101868, F1
Pathway figure: Protein Replacement Therapy and Gene Transfer in Canine Models of Hemophilia A, Hemophilia B, von Willebrand Disease, and Factor VII Deficiency
